Type: protein
Organism: Homo sapiens

Curated causal relations that act on it:
Ub:E2 (complex: E2 conjugating enzyme, Ubiquitin) up-regulates the activity of [this protein] by ubiquitination.
  Evidence (PMID 34199813; Homo sapiens): The ubiquitination process is mediated sequentially by three classes of enzymes consisting of a Ub-activating enzyme E1, a Ub-conjugating enzyme E2, and a Ub ligase E3. Ub is first activated by E1 in an adenosine 5′-triphosphate (ATP)-dependent manner t

Regulated entity: RNFT2
Identifier: Q96EX2
Protein name: E3 ubiquitin-protein ligase RNFT2